POU transcription factor
Organism: Homo sapiens
Source: UniProt family, family

Members (16):
1. POU1F1, POU2F1, POU2F2, POU2F3, POU3F1, POU3F2, POU3F3, POU3F4, POU4F1, POU4F2, POU4F3, POU5F1, POU5F1B, POU5F2, POU6F1, POU6F2